# nucleoside-triphosphate diphosphohydrolase
KEGG reaction R01532

Equation
Nucleoside triphosphate + H2O <=> Nucleotide + Diphosphate

Compounds
  H2O (C00001, H2O)
  Diphosphate (C00013, H4P2O7)
  Nucleoside triphosphate (C00201, C5H12O13P3R)
  Nucleotide (C00215)

Enzymes
  3.6.1.20 5'-acylphosphoadenosine hydrolase (EC 3.6.1.9)

Comment
  general reaction

Cross-references
  RHEA: 23999
